EC 1.1.1.27: L-lactate dehydrogenase (BRENDA) (part 9 of 11)
Reaction: (S)-lactate + NAD+ = pyruvate + NADH + H+

Protein in Pediococcus pentosaceus: studied in [Garvie 1980]
Substrates and products in Pediococcus pentosaceus: pyruvate + NADH + H+ -> (S)-lactate + NAD+ [Garvie 1980]
Cofactors in Pediococcus pentosaceus: NADH (coenzyme) [Garvie 1980]
Activators (+) in Pediococcus pentosaceus: fructose 1,6-diphosphate (L-lactate dehydrogenase form which is not activated by fructose 1,6-diphosphate) [Garvie 1980]
Inhibitors (-) in Pediococcus pentosaceus: ATP [Garvie 1980]; Cu2+ (CuSO4) [Garvie 1980]; Hg2+ (HgCl2) [Garvie 1980]; NAD+ [Garvie 1980]; oxalate [Garvie 1980]; oxamate [Garvie 1980]; p-hydroxymercuribenzoate [Garvie 1980]
KM in Pediococcus pentosaceus: 0.02 mM for NADH (pH 5.4) [Garvie 1980]; 0.04 mM for NADH (pH 7.4) [Garvie 1980]; 5 mM for NAD+ [Garvie 1980]; 67 mM for (S)-lactate [Garvie 1980]
pH optimum in Pediococcus pentosaceus: 4.5-6 (reduction of pyruvate) [Garvie 1980]; 7.6 (oxidation of lactate) [Garvie 1980]

Protein in Thermus caldophilus: GK24 [Taguchi 1985]
Natural substrates and products in Thermus caldophilus: pyruvate + NADH + H+ -> L-lactate + NAD+ [Taguchi 1985]
Substrates and products in Thermus caldophilus: (S)-lactate + NAD+ <=> pyruvate + NADH + H+ [Taguchi 1985]; pyruvate + NADH + H+ -> (S)-lactate + NAD+ [Taguchi 1985]
Cofactors in Thermus caldophilus: NAD+ (coenzyme) [Taguchi 1985]; NADH (coenzyme) [Taguchi 1985]
Activators (+) in Thermus caldophilus: 5-phosphoribosyl 1-diphosphate (activates) [Taguchi 1985]; fructose 1,6-diphosphate (L-lactate dehydrogenase form which is activated by fructose 1,6-diphosphate) [Taguchi 1985]; fructose 1,6-diphosphate (maximal activation is about: 0.03 mM at pH 6.0, 0.2 mM at pH 7.1, 2 mM at pH 8.0 and 7 mM at pH 9.0) [Taguchi 1985]; fructose 2,6-diphosphate (activates) [Taguchi 1985]; glucose 1,6-diphosphate (activates) [Taguchi 1985]; phosphate (slight activation of not activated enzyme, inhibition of fructose 1,6-diphosphate activated enzyme) [Taguchi 1985]
Inhibitors (-) in Thermus caldophilus: fructose 1,6-diphosphate (activation at low concentrations, inhibition at high concentrations) [Taguchi 1985]; phosphate (slight activation of non-activated enzyme, inhibition of fructose 1,6-diphosphate activated enzyme) [Taguchi 1985]; pyruvate (strong substrate inhibition at high concentrations, fructose 1,6-diphosphate activated enzyme) [Taguchi 1985]
KM in Thermus caldophilus: 0.015 mM for NAD+ [Taguchi 1985]; 0.065 mM for NAD+ [Taguchi 1985]

Protein in Equus caballus: LDHA (B7XH73), LDHB (C6L1K8) (LDHA (B7XH73): eLDHA; isozymes LDH A, encoded by gene LDHA; LDHB (C6L1K8): eLDHB, fragment; isozymes LDH B, encoded by gene LDHB) [Echigoya 2009]
Natural substrates and products in Equus caballus: L-lactate + NAD+ <=> pyruvate + NADH + H+ [Echigoya 2009]
Cofactors in Equus caballus: NAD+ [Echigoya 2009]; NADH [Echigoya 2009]
Source tissue in Equus caballus: brain [Echigoya 2009]; heart [Echigoya 2009]; uterine cervix (muscle) [Echigoya 2009]
Variants in Equus caballus: H88X/H226X (substitution of His 88 and 226 of the eLDHA monomer alters the surface charge of equine LDH tetramer, the residues are located in an important region affecting the catalytic kinetics) [Echigoya 2009]; deletion of Glu 14 of the eLDHB monomer alters the surface charge of equine LDH tetramers and the residue is located in an important region affecting the catalytic kinetics [Echigoya 2009]
Subunits in Equus caballus: three-dimensional structure models of eLDHA monomeric and tetrameric proteins are constructed by homology modeling, structure analysis and comparison to the human enzymes, PDB accession number 1i10, overview [Echigoya 2009]; three-dimensional structure models of eLDHB monomeric and tetrameric proteins are constructed by homology modeling, structure analysis and comparison to the human enzymes, PDB accession number 1i0z, overview [Echigoya 2009]
Cloning in Equus caballus: LDHA, DNA and amino acid sequence determination and analysis, genetic structure, and sequence comparisons, phylogenetic analysis, overview [Echigoya 2009]; LDHB, DNA and amino acid sequence determination and analysis, genetic structure, and sequence comparisons, phylogenetic analysis, overview [Echigoya 2009]
Names used in Equus caballus: eLDHA [Echigoya 2009]; eLDHB [Echigoya 2009]; lactate dehydrogenase A [Echigoya 2009]; lactate dehydrogenase B [Echigoya 2009]

Protein in Fundulus heteroclitus: studied in [Place 1984]
Substrates and products in Fundulus heteroclitus: pyruvate + NADH + H+ -> (S)-lactate + NAD+ [Place 1984]
Cofactors in Fundulus heteroclitus: NADH (coenzyme) [Place 1984]
Inhibitors (-) in Fundulus heteroclitus: Phenylglyoxal [Place 1984]
Specific activity in Fundulus heteroclitus: 419 µmol/min/mg [Place 1984]
Subunits in Fundulus heteroclitus: x * 33700, SDS-PAGE [Place 1984]
Molecular weight in Fundulus heteroclitus: 33700 Da (x * 33700, SDS-PAGE) [Place 1984]; 139000 Da (gel filtration) [Place 1984]; 187000 Da (non-denaturing gel electrophoresis) [Place 1984]
Thermal stability in Fundulus heteroclitus: 58 °C (20 min, 50% loss of activity, allozyme LDH-Ba4) [Place 1984]; 61 °C (20 min, 50% loss of activity, allozyme LDH-Ba/Bb) [Place 1984]; 63 °C (20 min, 50% loss of activity, allozyme LDH-Bb4) [Place 1984]
Stability in Fundulus heteroclitus: addition of cofactor stabilizes all allozymes to urea inactivation [Place 1984]; inactivation by pronase, trypsin and chymotrypsin [Place 1984]
Storage in Fundulus heteroclitus: 4°C, as ammonium sulfate suspension, stable for more than 8 months [Place 1984]
Purification in Fundulus heteroclitus: allozymes: LDH-Ba4, LDH-Ba/Bb and LDH-Bb4 [Place 1984]

Protein in Acetivibrio thermocellus: studied in [Assa 2005, Argyros 2011]
Metals and ions in Acetivibrio thermocellus: Mg2+ (20-30 mM, 10% increase in activity) [Assa 2005]
Inhibitors (-) in Acetivibrio thermocellus: ATP (10 mM, 40% loss of activity) [Assa 2005]; D-fructose-1,6-diphosphate (5 mM, 25% loss of activity) [Assa 2005]; NaCl (2 M, 36% loss of activity) [Assa 2005]; NAD+ (40 mM, complete loss of activity) [Assa 2005]; oxalate (0.5 mM, 28% inhibition) [Assa 2005]; oxamate (0.5 mM, 41% inhibition) [Assa 2005]
pH optimum in Acetivibrio thermocellus: 7.5 [Assa 2005]
Temperature optimum in Acetivibrio thermocellus: 50 °C [Assa 2005]
Thermal stability in Acetivibrio thermocellus: very stable at room temperature, 4°C and 50°C [Assa 2005]
Cloning in Acetivibrio thermocellus: expression in Escherichia coli [Assa 2005]
Purification in Acetivibrio thermocellus: partial [Assa 2005]
Application in Acetivibrio thermocellus: biotechnology (genetic tools for use in Clostridium thermocellum that allow creation of unmarked mutations while using a replicating plasmid. The strategy employs counter-selections developed from the native C. thermocellum hpt gene and the Thermoanaerobacterium saccharolyticum tdk gene and is used to delete the genes for both lactate dehydrogenase (Ldh) and phosphotransacetylase (Pta)) [Argyros 2011]; synthesis (a lactate dehydrogenase (Ldh) and phosphotransacetylase (Pta) deletion strain is evolved for 2,000 h, resulting in a stable strain with 40:1 ethanol selectivity and a 4.2-fold increase in ethanol yield over the wild-type strain. In a coculture of organic acid-deficient engineered strains of both Clostridium thermocellum and Thermoanaerobacterium saccharolyticum, fermentation of 92 g/liter Avicel results in 38 g/liter ethanol, with acetic and lactic acids below detection limits, in 146 h. engineering is based on a phosphoribosyl transferase (Hpt) deletion strain, which produces acetate, lactate, and ethanol in a ratio of 1.7:1.5:1.0, similar to the 2.1:1.9:1.0 ratio produced by the wild type. The Hpt/Ldh double mutant strain does not produce significant levels of lactate and has a 1.4:1.0 ratio of acetate to ethanol. Similarly, the Hpt/Pta double mutant strain does not produce acetate and has a 1.9:1.0 ratio of lactate to ethanol. The Hpt/Ldh/Pta triple mutant strain achieves ethanol selectivity of 40:1 relative to organic acids) [Argyros 2011]
Names used in Acetivibrio thermocellus: lactate dehydrogenase [Argyros 2011]

Protein in Champsocephalus gunnari: ldha (O93541) [Coquelle 2007]
Natural substrates and products in Champsocephalus gunnari: pyruvate + NADH + H+ <=> (S)-lactate + NAD+ (LDH catalyzes the conversion of pyruvate to lactate with concomitant oxidation of NADH during the last step in anaerobic glycolysis) [Coquelle 2007]
Substrates and products in Champsocephalus gunnari: pyruvate + NADH + H+ <=> (S)-lactate + NAD+ (active site structure and substrate binding, overview) [Coquelle 2007]
Cofactors in Champsocephalus gunnari: NAD+ [Coquelle 2007]; NADH [Coquelle 2007]
Activators (+) in Champsocephalus gunnari: thermodynamic activation parameters, overview [Coquelle 2007]
KM in Champsocephalus gunnari: 0.16 mM for pyruvate (pH 7.0, 0°C, recombinant enzyme) [Coquelle 2007]
kcat in Champsocephalus gunnari: 230 s-1 for pyruvate (pH 7.0, 0°C, recombinant enzyme) [Coquelle 2007]
Source tissue in Champsocephalus gunnari: structural features for structural stability, comparison to enzymes from other species in extreme environments [Coquelle 2007]
Subunits in Champsocephalus gunnari: primary sequence, tertiary structure modelling, analysis of the apo form and ternary complexes from cyrstal structure, overview [Coquelle 2007]
pH range in Champsocephalus gunnari: pH profile [Coquelle 2007]
Thermal stability in Champsocephalus gunnari: 45 °C (inactivation above, thermal stability in relation to enzyme structure comparison to enzymes from other species in extreme environments) [Coquelle 2007]
Crystal structure in Champsocephalus gunnari: apo enzyme form, X-ray diffraction structure determination and analysis at 2.35 A resolution, molecular replacement [Coquelle 2007]
Purification in Champsocephalus gunnari: native enzyme by ultracentrifugation, hydrophobic interaction chromatography, gel filtration, and ultrafiltration [Coquelle 2007]
Names used in Champsocephalus gunnari: lactate dehydrogenase [Coquelle 2007]; LDH [Coquelle 2007]

Protein in Thermoanaerobacterium saccharolyticum: ldh (E7CXT1) [Shaw 2011]; Tsac_0416 (I3VSF1) [Lo 2015]
Substrates and products in Thermoanaerobacterium saccharolyticum: pyruvate + NADH + H+ -> (S)-lactate + NAD+ [Lo 2015]
Cofactors in Thermoanaerobacterium saccharolyticum: NADH [Lo 2015]
Specific activity in Thermoanaerobacterium saccharolyticum: 0.11 µmol/min/mg (wild-type, pH 7.3, 55°C, presence of fructose-1,6-bisphosphate) [Lo 2015]; 0.58 µmol/min/mg (mutant R157L, pH 7.3, 55°C, presence of fructose-1,6-bisphosphate) [Lo 2015]; 0.63 µmol/min/mg (mutant R157L, pH 7.3, 55°C) [Lo 2015]; 0.65 µmol/min/mg (wild-type, pH 7.3, 55°C) [Lo 2015]; 1.27 µmol/min/mg (mutant R157L, lacking alcohol/aldehyde dehydrogenase gene AdhE, pH 7.3, 55°C, presence of fructose-1,6-bisphosphate) [Lo 2015]; 1.44 µmol/min/mg (mutant R157L, lacking alcohol/aldehyde dehydrogenase gene AdhE, pH 7.3, 55°C) [Lo 2015]
Variants in Thermoanaerobacterium saccharolyticum: R157L (mutation appears to deregulate activation by fructose 1,6-bisphosphate, leading to constitutive activation of lactate dehydrogenase) [Lo 2015]
Application in Thermoanaerobacterium saccharolyticum: synthesis (construction of a markerless strain lacking phosphotransacetylase Pta, acetate kinase Ack and lactate dehydrogenase Ldh genes. The gene deletion strain ferments 50 g/liter of cellobiose, with a yield of 0.44 g ethanol per g glucose equivalent substrate and a maximum volumetric productivity of 1.13 g ethanol per liter and h. A system for genetic marker removal allows for enactment of further modifications and creation of strains for industrial applications) [Shaw 2011]
Names used in Thermoanaerobacterium saccharolyticum: LDH [Shaw 2011]; AdhE [Lo 2015]; AdhE (bifunctional alcohol and aldehyde dehydrogenase gene) [Lo 2015]; Tsac_0416 [Lo 2015]

Protein in Pontonia pinnophylax: inhabiting the mantle cavity of host Pinna nobilis [Lagana 2007]
Natural substrates and products in Pontonia pinnophylax: (S)-lactate + NAD+ <=> pyruvate + NADH + H+ [Lagana 2007]
Substrates and products in Pontonia pinnophylax: (S)-lactate + NAD+ <=> pyruvate + NADH + H+ (enzyme activity and electrophoretic pattern of LDH-A4 and malate dehydrogenase, EC 1.1.1.37, compared in relation to heat and urea inactivation, overview) [Lagana 2007]
Cofactors in Pontonia pinnophylax: NAD+ [Lagana 2007]; NADH [Lagana 2007]
Inhibitors (-) in Pontonia pinnophylax: Urea (enzyme activity and electrophoretic pattern of LDH-A4 and malate dehydrogenase, EC 1.1.1.37, compared in relation to heat and urea inactivation, LDH is more sensitive than MDH, overview) [Lagana 2007]
Specific activity in Pontonia pinnophylax: enzyme activity and electrophoretic pattern of LDH-A4 and malate dehydrogenase, EC 1.1.1.37, compared in relation to heat and urea inactivation, overview [Lagana 2007]
Localisation in Pontonia pinnophylax: cytosol [Lagana 2007]
Subunits in Pontonia pinnophylax: enzyme activity and electrophoretic pattern of LDH-A4 and malate dehydrogenase, EC 1.1.1.37, compared in relation to heat and urea inactivation, overview [Lagana 2007]
pH optimum in Pontonia pinnophylax: 7.1 (assay at, pyruvate reduction) [Lagana 2007]
Temperature optimum in Pontonia pinnophylax: 25 °C (assay at, pyruvate reduction) [Lagana 2007]
Thermal stability in Pontonia pinnophylax: 65 °C (enzyme activity and electrophoretic pattern of LDH-A4 and malate dehydrogenase, EC 1.1.1.37, compared in relation to heat and urea inactivation, MDH is more sensitive than LDH, overview) [Lagana 2007]
Names used in Pontonia pinnophylax: lactate dehydrogenase [Lagana 2007]; LDH [Lagana 2007]; LDH-A4 [Lagana 2007]

Protein in Homarus americanus: studied in [Eichner 1982]
Substrates and products in Homarus americanus: (S)-lactate + NAD+ <=> pyruvate + NADH + H+ [Eichner 1982]; pyruvate + NADH + H+ <=> (S)-lactate + NAD+ [Eichner 1982]
Cofactors in Homarus americanus: NAD+ (coenzyme) [Eichner 1982]; NADH (coenzyme) [Eichner 1982]
Inhibitors (-) in Homarus americanus: DTNB [Eichner 1982]; p-hydroxymercuribenzoate [Eichner 1982]
KM in Homarus americanus: 0.061 mM for NADH [Eichner 1982]; 0.24 mM for pyruvate [Eichner 1982]; 1.1 mM for NAD+ [Eichner 1982]; 1100 mM for (S)-lactate [Eichner 1982]
kcat in Homarus americanus: 2330 s-1 for NADH [Eichner 1982]
Source tissue in Homarus americanus: muscle (tail muscle) [Eichner 1982]
pH optimum in Homarus americanus: 7.5 (reduction of pyruvate and oxidation of lactate) [Eichner 1982]

Protein in Thermotoga maritima: studied in [Auerbach 1998, Ostendorp 1996]
Natural substrates and products in Thermotoga maritima: pyruvate + NADH + H+ -> L-lactate + NAD+ (last step in anaerobic glycolysis) [Auerbach 1998]
Substrates and products in Thermotoga maritima: pyruvate + NADH + H+ -> (S)-lactate + NAD+ [Auerbach 1998, Ostendorp 1996]
Cofactors in Thermotoga maritima: NADH (coenzyme) [Auerbach 1998, Ostendorp 1996]
KM in Thermotoga maritima: 0.018 mM for pyruvate (octameric enzyme form) [Ostendorp 1996]; 0.019 mM for pyruvate (tetrameric enzyme form) [Ostendorp 1996]
Subunits in Thermotoga maritima: octamer (8 * 35000, enzyme also exists in an tetrameric enzyme form, SDS-PAGE, meniscus depletion experiments in 4 M guanidinium chloride) [Ostendorp 1996]
Molecular weight in Thermotoga maritima: 35000 Da (8 * 35000, enzyme also exists in an tetrameric enzyme form, SDS-PAGE, meniscus depletion experiments in 4 M guanidinium chloride) [Ostendorp 1996]; 140000 Da (tetramer, gel filtration) [Ostendorp 1996]; 269300 Da (meniscus depletion experiments) [Ostendorp 1996]; 280000 Da (octamer, gel filtration) [Ostendorp 1996]; 280900 Da (equilibrium sedimentation) [Ostendorp 1996]
Crystal structure in Thermotoga maritima: 2.1 A resolution as a quarternary complex with the cofactor NADH, the allosteric activator fructose-1,6-bisphosphate and the substrate analog oxamate [Auerbach 1998]
Cloning in Thermotoga maritima: expression in Escherichia coli [Ostendorp 1996]

Protein in Gallus gallus: studied in [Wu 1992, Chang 1991]
Substrates and products in Gallus gallus: pyruvate + NADH + H+ -> (S)-lactate + NAD+ [Wu 1992, Chang 1991]; (S)-lactate + 3-acetylpyridine adenine dinucleotide <=> pyruvate + reduced 3-acetylpyridine adenine dinucleotide [Chang 1991]; (S)-lactate + nicotinamide hypoxanthine dinucleotide <=> pyruvate + reduced nicotinamide hypoxanthine dinucleotide [Chang 1991]; 3-fluoropyruvate + NADH -> ? [Chang 1991]
Cofactors in Gallus gallus: NADH (coenzyme) [Wu 1992, Chang 1991]
kcat in Gallus gallus: 1.1 s-1 for nicotinamide hypoxanthine dinucleotide (enzyme from muscle) [Chang 1991]; 3.3 s-1 for NAD+ (enzyme from muscle) [Chang 1991]; 16 s-1 for 3-acetylpyridine adenine dinucleotide (enzyme form heart and muscle) [Chang 1991]; 60 s-1 for NAD+ (enzyme from heart) [Chang 1991]; 98 s-1 for Fluoropyruvate [Chang 1991]
Source tissue in Gallus gallus: heart [Wu 1992, Chang 1991]; lens [Wu 1992]; muscle [Wu 1992, Chang 1991]

Protein in Nocardia asteroides: studied in [Ike 1992]
Substrates and products in Nocardia asteroides: pyruvate + NADH + H+ -> (S)-lactate + NAD+ [Ike 1992]
Cofactors in Nocardia asteroides: NADH (coenzyme) [Ike 1992]
Metals and ions in Nocardia asteroides: Ca2+ (increases activity) [Ike 1992]; Co2+ (increases activity) [Ike 1992]; Fe2+ (increases activity) [Ike 1992]; Mn2+ (increases activity) [Ike 1992]
Inhibitors (-) in Nocardia asteroides: Cu2+ (CuCl2) [Ike 1992]
KM in Nocardia asteroides: 0.016 mM for pyruvate [Ike 1992]
Specific activity in Nocardia asteroides: 216.9 µmol/min/mg [Ike 1992]
Subunits in Nocardia asteroides: three bands detected after SDS-PAGE with MW of 60000 Da, 66000 Da and 74000 Da [Ike 1992]
pH optimum in Nocardia asteroides: 9.5 (glycine-NaOH buffer) [Ike 1992]
Temperature optimum in Nocardia asteroides: 50 °C [Ike 1992]
Temperature range in Nocardia asteroides: 37-60 °C (37°C: about 85% of maximal activity, 60°C: about 90% of maximal activity) [Ike 1992]

Protein in Streptococcus mutans serotype c: ldh (P26283) [Baker 2015]
Natural substrates and products in Streptococcus mutans serotype c: (S)-lactate + NAD+ <=> pyruvate + NADH + H+ [Baker 2015]; pyruvate + NADH + H+ <=> (S)-lactate + NAD+ [Baker 2015]
Cofactors in Streptococcus mutans serotype c: NAD+ [Baker 2015]; NADH [Baker 2015]
Function in Streptococcus mutans serotype c: malfunction (loss of water-forming NADH oxidase NOX activity in Streptococcus mutans leads to Rex-mediated overcompensation in NAD+ regeneration by lactate dehydrogenase. The altered transcriptome and metabolome of the DELTAnox strain are sufficient to impair its ability to compete with commensal peroxigenic oral streptococci during growth under aerobic conditions, phenotype, overview) [Baker 2015]
Expression in Streptococcus mutans serotype c: up-regulated (deletion of water-forming NADH oxidase NOX in Streptococcus mutans leads to significantly elevated lactate dehydrogenase activity and gene ldh transcription in the DELTAnox strain, which is mediated in part by the redox-sensing regulator Rex. Rex activation of ldh transcription) [Baker 2015]
Source tissue in Streptococcus mutans serotype c: cell culture (steady-state growth at pH 7 and pH 5) [Baker 2015]
Cloning in Streptococcus mutans serotype c: gene ldh, real-time quantitative reverse transcription-PCR enzyme expression analysis [Baker 2015]
Names used in Streptococcus mutans serotype c: L-LDH [Baker 2015]; lactate dehydrogenase [Baker 2015]; LDH [Baker 2015]; SMU.1115 [Baker 2015]; SMU_1115 [Baker 2015]

Protein in Capsella bursa-pastoris: L. Med [Betsche 1979]
Substrates and products in Capsella bursa-pastoris: (S)-lactate + NAD+ <=> pyruvate + NADH + H+ [Betsche 1979]; pyruvate + NADH + H+ <=> (S)-lactate + NAD+ [Betsche 1979]
Cofactors in Capsella bursa-pastoris: NAD+ (coenzyme) [Betsche 1979]; NADH (coenzyme) [Betsche 1979]
KM in Capsella bursa-pastoris: 0.25 mM for pyruvate [Betsche 1979]; 13 mM for (S)-lactate [Betsche 1979]
Localisation in Capsella bursa-pastoris: cytosol [Betsche 1979]
Source tissue in Capsella bursa-pastoris: leaf [Betsche 1979]
pH optimum in Capsella bursa-pastoris: 7 (reduction of pyruvate) [Betsche 1979]; 9 (oxidation of lactate) [Betsche 1979]
pH range in Capsella bursa-pastoris: 7.7-9.5 (pH 7.7: about 60% of maximal activity, pH 9.5: about 30% of maximal activity, reduction of pyruvate) [Betsche 1979]
Purification in Capsella bursa-pastoris: partial [Betsche 1979]

Protein in Acinetobacter calcoaceticus: studied in [Allison 1986]
Substrates and products in Acinetobacter calcoaceticus: (S)-lactate + NAD+ -> pyruvate + NADH + H+ [Allison 1986]
Cofactors in Acinetobacter calcoaceticus: FMN (contains non-covalently bound FMN as prosthetic group) [Allison 1986]; NAD+ (coenzyme) [Allison 1986]
Inhibitors (-) in Acinetobacter calcoaceticus: Hg2+ (HgCl2) [Allison 1986]; oxalate [Allison 1986]
KM in Acinetobacter calcoaceticus: 0.083 mM for (S)-lactate [Allison 1986]
Specific activity in Acinetobacter calcoaceticus: 27.6 µmol/min/mg [Allison 1986]
Localisation in Acinetobacter calcoaceticus: integral to plasma membrane [Allison 1986]
Subunits in Acinetobacter calcoaceticus: x * 40000, oligomer, SDS-PAGE [Allison 1986]
Molecular weight in Acinetobacter calcoaceticus: 40000 Da (x * 40000, oligomer, SDS-PAGE) [Allison 1986]; 670000 Da (above, gel filtration) [Allison 1986]
pH optimum in Acinetobacter calcoaceticus: 7.5 [Allison 1986]

Protein in Amblyrhynchus cristatus: Q0GND9 (Galapagos marine iguana, gene ldh-a) [Fields 2008]
Natural substrates and products in Amblyrhynchus cristatus: (S)-lactate + NAD+ <=> pyruvate + NADH + H+ [Fields 2008]
Substrates and products in Amblyrhynchus cristatus: amino acid sequence, structure and kinetic comparison of L-LDH with citrate synthase, EC 2.3.3.1, overview [Fields 2008]
Cofactors in Amblyrhynchus cristatus: NAD+ [Fields 2008]; NADH [Fields 2008]
Source tissue in Amblyrhynchus cristatus: skeletal muscle (muscle isozyme) [Fields 2008]
Subunits in Amblyrhynchus cristatus: molecular modeling of the three-dimensional enzyme structure in comparison to the enzyme structure from Iguana iguana, overview [Fields 2008]
pH optimum in Amblyrhynchus cristatus: 7 (assay at) [Fields 2008]
Temperature optimum in Amblyrhynchus cristatus: 30 °C (assay at) [Fields 2008]
Temperature range in Amblyrhynchus cristatus: 14-46 °C (in vivo temperature) [Fields 2008]
Cloning in Amblyrhynchus cristatus: gene ldh-a, DNA and amino acid sequence determination and analysis [Fields 2008]
Names used in Amblyrhynchus cristatus: A4-LDH [Fields 2008]; anaerobic lactate dehydrogenase [Fields 2008]

Protein in Iguana iguana: Q0GND8 (common iguana) [Fields 2008]
Natural substrates and products in Iguana iguana: (S)-lactate + NAD+ <=> pyruvate + NADH + H+ [Fields 2008]
Substrates and products in Iguana iguana: amino acid sequence, structure and kinetic comparison of L-LDH with citrate synthase, EC 2.3.3.1, overview [Fields 2008]
Cofactors in Iguana iguana: NAD+ [Fields 2008]; NADH [Fields 2008]
Source tissue in Iguana iguana: skeletal muscle (muscle isozyme) [Fields 2008]
Subunits in Iguana iguana: molecular modeling of the three-dimensional enzyme structure in comparison to the enzyme structure from Amblyrhynchus cristatus, overview [Fields 2008]
pH optimum in Iguana iguana: 7 (assay at) [Fields 2008]
Temperature optimum in Iguana iguana: 30 °C (assay at) [Fields 2008]
Temperature range in Iguana iguana: 14-46 °C (in vivo temperature) [Fields 2008]
Cloning in Iguana iguana: gene ldh-a, DNA and amino acid sequence determination and analysis [Fields 2008]
Names used in Iguana iguana: A4-LDH [Fields 2008]; anaerobic lactate dehydrogenase [Fields 2008]

Protein in Rhizopus arrhizus: studied in [Skory 2007]
Natural substrates and products in Rhizopus arrhizus: pyruvate + NADH + H+; comment, then products: LdhB enzymes from type-I isolate NRRL 395 and type-II isolate 99-880 show reductive LDH activity, but no oxidative LDH activity, overview (S)-lactate + NAD+ [Skory 2007]
Substrates and products in Rhizopus arrhizus: pyruvate + NADH + H+ LdhB enzymes from type-I isolate NRRL 395 and type-II isolate 99-880 show reductive LDH activity, but no oxidative LDH activity, overview; products: (S)-lactate + NAD+ [Skory 2007]; pyruvate + NADH + H+ LdhB; products: (S)-lactate + NAD+ [Skory 2007]
Cofactors in Rhizopus arrhizus: NAD+ [Skory 2007]; NADH [Skory 2007]
Source tissue in Rhizopus arrhizus: type-I isolate, e.g. strain NRRL 395, accumulating primarily lactic acid when grown in the presence of a fermentable carbon source and containing two LDH genes, ldhA and ldhB, and type-II isolates, e.g. strain 99-880, synthesizing predominantly fumaric acid and having only an ldhB gene [Skory 2007]
Cloning in Rhizopus arrhizus: gene ldhB, from strain NRRL 395 and 99-880, expression of His6-tagged LdhB in Escherichia coli strain BL21(DE3) [Skory 2007]
Purification in Rhizopus arrhizus: recombinant His6-tagged LdhB from Escherichia coli strain BL21(DE3) by cobalt affinity chromatography and cleavage of the tag [Skory 2007]
Names used in Rhizopus arrhizus: LdhA [Skory 2007]; LDHB [Skory 2007]
Organism in Rhizopus arrhizus: strains 99-880 and NRRL 395, genes ldhB and ldhA [Skory 2007]

Protein in Aggregatibacter actinomycetemcomitans: a Gram-negative opportunistic pathogen found exclusively in the mammalian oral cavity in the space between the gums and the teeth known as the gingival crevice, gene AA02769 [Brown 2009]
Natural substrates and products in Aggregatibacter actinomycetemcomitans: L-lactate + NAD+ <=> pyruvate + NADH + H+ (no activity with D-lactate) [Brown 2009]
Substrates and products in Aggregatibacter actinomycetemcomitans: L-lactate + NAD+ <=> pyruvate + NADH + H+ (no activity with D-lactate, activity of recombinant His6-tagged LctD is determined in the presence of the electron carriers 3-(4,5-dimethylthiazol-2-yl)-2,5-diphenyl-2H-tetrazolium bromide and phenazine methosulfate) [Brown 2009]
Inhibitors (-) in Aggregatibacter actinomycetemcomitans: the Aggregatibacter actinomycetemcomitans L-lactate dehydrogenase, unlike homologous enzymes, is not feedback inhibited by pyruvate, pyruvate is a poor inhibitor of L-lactate dehydrogenase activity [Brown 2009]
KM in Aggregatibacter actinomycetemcomitans: 0.152 mM for L-lactate (pH not specified in the publication, temperature not specified in the publication) [Brown 2009]
Function in Aggregatibacter actinomycetemcomitans: metabolism (the enzyme catalyzes the first step in L-lactate catabolism) [Brown 2009]
Variants in Aggregatibacter actinomycetemcomitans: construction of an insertion mutant of gene AA02769, inactivation of AA02769 eliminates the ability of the organism to grow on L-lactate, but not on D-glucose [Brown 2009]
Subunits in Aggregatibacter actinomycetemcomitans: x * 42000, recombinant His6-tagged LctD, SDS-PAGE [Brown 2009]
Molecular weight in Aggregatibacter actinomycetemcomitans: 42000 Da (x * 42000, recombinant His6-tagged LctD, SDS-PAGE) [Brown 2009]
Cloning in Aggregatibacter actinomycetemcomitans: gene AA02769 or lctD, DNA and amino acid sequence determination and analysis, subcloning in Escherichia coli DH5alpha, expression as His6-tagged protein in Escherichia coli BL21(DE3) [Brown 2009]
Purification in Aggregatibacter actinomycetemcomitans: native enzyme, and recombinant His6-tagged enzyme by nickel affinity chromatography from Escherichia coli BL21(DE3) [Brown 2009]
Names used in Aggregatibacter actinomycetemcomitans: LctD [Brown 2009]

References:
[Garvie 1980] Garvie, E.I. Bacterial lactate dehydrogenases (1980), Microbiol. Rev., 44, 106-139.
[Place 1984] Place, A.R.; Powers, D.A. Purification and characterization of the lactate dehydrogenase (LDH-B4) allozymes of Fundulus heteroclitus (1984), J. Biol. Chem., 259, 1299-1308.
[Eichner 1982] Eichner, R.D. L(+)-lactate dehydrogenase from Homarus americanus (1982), Methods Enzymol., 89, 359-362.
[Taguchi 1985] Taguchi, H.; Machida, M.; Matsuzawa, H.; Ohta, T. Allosteric and kinetic properties of L-lactate dehydrogenase from Thermus caldophilus GK24, an extremely thermophilic bacterium (1985), Agric. Biol. Chem., 49, 359-365.
[Auerbach 1998] Auerbach, G.; Ostendorp, R.; Prade, L.; Korndorfer, I.; Dams, T.; Huber, R.; Jaenicke, R. Lactate dehydrogenase from the hyperthermophilic bacterium Thermotoga maritima: the crystal structure at 2.1 A resolution reveals strategies for intrinsic protein stabilization (1998), Structure, 15, 769-781.
[Betsche 1979] Betsche, T.; Bosach, K.; Gerhardt, B. L-Lactate dehydrogenase from leaves of Capsella bursa-pastoris (L.) Med. I. Identification and partial characterization (1979), Planta, 146, 567-574.
[Allison 1986] Allison, N.; Fewson, C.A. Purification and properties of L-lactate dehydrogenase from Acinetobacter calcoaceticus (1986), FEMS Microbiol. Lett., 36, 183-186.
[Ostendorp 1996] Ostendorp, R.; Auerbach, G.; Jaenicke, R. Extremely thermostable L(+)-lactate dehydrogenase from Thermotoga maritima: cloning, characterization, and crystallization of the recombinant enzyme in its tetrameric and octameric state (1996), Protein Sci., 5, 862-873.
[Wu 1992] Wu, C.Y.; Chen, S.T.; Chiou, S.H.; Wang, K.T. Kinetic analysis of duck epsilon-crystallin with L-lactate dehydrogenase activity: determination of kinetic constants and comparison of substrate specificity (1992), Biochem. Biophys. Res. Commun., 186, 874-880.
[Ike 1992] Ike, J.; Sangan, P.; Gunasekaran, M. Purification and properties of lactate dehydrogenase from Nocardia asteroides (1992), Microbios, 69, 119-127.
[Chang 1991] Chang, G.G.; Huang, S.M.; Chiou, S.H. Kinetic mechanism of the endogenous lactate dehydrogenase activity of duck epsilon-crystallin (1991), Arch. Biochem. Biophys., 284, 285-291.
[Assa 2005] Assa, P.; Ozkan, M.; Ozcengiz, G. Thermostability and regulation of Clostridium thermocellum L-lactate dehydrogenase expressed in Escherichia coli (2005), Ann. Microbiol., 55, 193-197.
[Fields 2008] Fields, P.A.; Strothers, C.M.; Mitchell, M.A. Function of muscle-type lactate dehydrogenase and citrate synthase of the Galapagos marine iguana, Amblyrhynchus cristatus, in relation to temperature (2008), Comp. Biochem. Physiol. B, 150, 62-73.
[Skory 2007] Skory, C.D.; Ibrahim, A.S. Native and modified lactate dehydrogenase expression in a fumaric acid producing isolate Rhizopus oryzae 99-880 (2007), Curr. Genet., 52, 23-33.
[Lagana 2007] Lagana, G.; Giacobbe, S.; Bellocco, E.; Mannucci, C.; Galtieri, A.; Ficarra, S.; Kotyk, A.; Leuzzi, U. Lactate and malate dehydrogenase in the fan-shell associated shrimp, Pontonia pinnophylax (Otto): effects of temperature and urea (2007), J. Exp. Mar. Biol. Ecol., 349, 27-34.
[Coquelle 2007] Coquelle, N.; Fioravanti, E.; Weik, M.; Vellieux, F.; Madern, D. Activity, stability and structural studies of lactate dehydrogenases adapted to extreme thermal environments (2007), J. Mol. Biol., 374, 547-562.
[Echigoya 2009] Echigoya, Y.; Sato, T.; Itou, T.; Endo, H.; Sakai, T. Molecular characterization and expression pattern of the equine lactate dehydrogenase A and B genes (2009), Gene, 447, 40-50.
[Brown 2009] Brown, S.A.; Whiteley, M. Characterization of the L-lactate dehydrogenase from Aggregatibacter actinomycetemcomitans (2009), PLoS ONE, 4, e7864.
[Shaw 2011] Shaw, A.J.; Covalla, S.F.; Hogsett, D.A.; Herring, C.D. Marker removal system for Thermoanaerobacterium saccharolyticum and development of a markerless ethanologen (2011), Appl. Environ. Microbiol., 77, 2534-2536.
[Argyros 2011] Argyros, D.A.; Tripathi, S.A.; Barrett, T.F.; Rogers, S.R.; Feinberg, L.F.; Olson, D.G.; Foden, J.M.; Miller, B.B.; Lynd, L.R.; Hogsett, D.A.; Caiazza, N.C. High ethanol titers from cellulose by using metabolically engineered thermophilic, anaerobic microbes (2011), Appl. Environ. Microbiol., 77, 8288-8294.
[Lo 2015] Lo, J.; Zheng, T.; Hon, S.; Olson, D.G.; Lynd, L.R. The bifunctional alcohol and aldehyde dehydrogenase gene, adhE, is necessary for ethanol production in Clostridium thermocellum and Thermoanaerobacterium saccharolyticum (2015), J. Bacteriol., 197, 1386-1393.
[Baker 2015] Baker, J.L.; Derr, A.M.; Faustoferri, R.C.; Quivey, R.G. Loss of NADH oxidase activity in Streptococcus mutans leads to Rex-mediated overcompensation in NAD+ regeneration by lactate dehydrogenase (2015), J. Bacteriol., 197, 3645-3657.